Left side:
- L-alanyl-L-threonine [Ala-Thr zwitterion]: CHEBI:74390; formula C7H14N2O4, charge 0; SMILES C[C@H]([NH3+])C(=O)N[C@H](C(=O)[O-])[C@@H](C)O
- H2O [water]: CHEBI:15377; formula H2O, charge 0; SMILES O
Right side:
- L-threonine [L-threonine zwitterion]: CHEBI:57926; formula C4H9NO3, charge 0; SMILES C[C@@H](O)[C@H]([NH3+])C(=O)[O-]
- L-alanine [L-alanine zwitterion]: CHEBI:57972; formula C3H7NO2, charge 0; SMILES C[C@H]([NH3+])C(=O)[O-]
Reaction SMILES (left to right): C[C@H]([NH3+])C(=O)N[C@H](C(=O)[O-])[C@@H](C)O.[H]O[H]>>C[C@@H](O)[C@H]([NH3+])C(=O)[O-].C[C@H]([NH3+])C(=O)[O-]
Status: approved, chemically balanced.

These participants make up RHEA:37299: L-alanyl-L-threonine + H2O = L-threonine + L-alanine
Cross-references: MetaCyc RXN0-6980
